Pathway: isopentenyl diphosphate biosynthesis via DXP pathway
Organism: Thymus vulgaris (Thyme)

Class: Isoprenoid biosynthesis

Sub-pathway: isopentenyl diphosphate from 1-deoxy-D-xylulose 5-phosphate
Step 1 of 6: 1-deoxy-D-xylulose 5-phosphate reductoisomerase, gene DXR, UniProt A0A1U9X9N3, EC 1.1.1.267
  1-deoxy-D-xylulose 5-phosphate + NADPH + H(+) => 2-C-methyl-D-erythritol 4-phosphate + NADP(+) [RHEA:13717]
  Cofactors: Mn(2+), Mg(2+)
  Location: Plastid, chloroplast stroma
  Evidence for the pathway: curator inference
